Regulon: VSAL_I1306 regulon
Species: Vibrio salmonicida LFI1238
Database: RegPrecise 3
Regulator family: GntR/MocR
Regulator locus tag: VSAL_I1306
Regulog: VSAL_I1306 - Vibrionales
Regulator type: Transcription factor
Size: 4 genes in 2 operons
Method: comparative genomics reconstruction; positions are relative to the first gene's start codon

Regulated operons:
Operon VSAL_I1305-COG2084-COG0730
  Site: ATTGACATATGTCACT at -71 (score 5.4)
  VSAL_I1305: hypothetical protein
  COG2084 (VSAL_I1304): 3-hydroxyisobutyrate dehydrogenase and related beta-hydroxyacid dehydrogenases
  COG0730 (VSAL_I1303): membrane protein
Operon VSAL_I1306
  Site: AGTGACATATGTCAAT at -105 (score 5.4)
  VSAL_I1306: Transcriptional regulator, GntR family
